Ortholog: placenta growth factor
KEGG ortholog K16859
Symbol: PGF

## Pathways
- MAPK signaling pathway (map04010)
- Ras signaling pathway (map04014)
- Rap1 signaling pathway (map04015)
- PI3K-Akt signaling pathway (map04151)
- Focal adhesion (map04510)
- Integrin signaling (map04518)
- Pathways in cancer (map05200)

## Functional classification
- KEGG Orthology (KO) > Brite Hierarchies > Protein families: signaling and cellular processes > Cytokines and neuropeptides
- Cytokines and neuropeptides > Cytokines > Growth factors (RTK binding)

## Genes in model organisms
- Homo sapiens (human): PGF
- Mus musculus (house mouse): Pgf
- Rattus norvegicus (rat): Pgf
- Danio rerio (zebrafish): pgfa, pgfb

## References
- Maglione D et al. Isolation of a human placenta cDNA coding for a protein related to the vascular permeability factor. Proc Natl Acad Sci U S A 88:9267-71 (1991) PMID:1924389
- De Falco S. The discovery of placenta growth factor and its biological activity. Exp Mol Med 44:1-9 (2012) doi:10.3858/emm.2012.44.1.025
- Rolny C et al. HRG inhibits tumor growth and metastasis by inducing macrophage polarization and vessel normalization through downregulation of PlGF. Cancer Cell 19:31-44 (2011) doi:10.1016/j.ccr.2010.11.009
